A compound

## Properties
* Formula: C20H30O2
* Exact mass: 302.2246
* Mol weight: 302.451

The compound described above: 19-Nor-5alpha-pregnane-3,20-dione
KEGG compound C15188

## Cross-references
* PubChem: 17396185
* ChEBI: 79705
* NIKKAJI: J2.790.332K
